Ortholog: uronate dehydrogenase
KEGG ortholog K18981
Symbol: udh
EC: 1.1.1.203

[Reactions catalysed]
* D-Galacturonate + NAD+ <=> D-Galactaro-1,5-lactone + NADH + H+ (R10841)

[Pathways]
* Ascorbate and aldarate metabolism (map00053)
* Metabolic pathways (map01100)

[Functional classification]
* Enzymes > 1. Oxidoreductases > 1.1  Acting on the CH-OH group of donors > 1.1.1  With NAD+ or NADP+ as acceptor > 1.1.1.203  uronate dehydrogenase

[Cross-references]
* COG: COG0451
* GO: 0050388

[References]
* Bouvier JT et al. Galactaro delta-lactone isomerase: lactone isomerization by a member of the amidohydrolase superfamily. Biochemistry 53:614-6 (2014) doi:10.1021/bi5000492
